Gm4275 (MGI:MGI:3782452)
GO-CAM causal activity model. Organism: Mus musculus.

Annotated activities:
- Gm4275 acts causally upstream of or within negative regulation of transcription by RNA polymerase II [PMID 20356838]
- Gm4275 has protein binding; input Ggnbp1 [PMID 20356838]
- Gm4275 has protein binding [PMID 20356838]
Other statements:
- Gm4275 (located in cytoplasm) [PMID 20356838]
- Gm4275 (located in nuclear speck) [PMID 20356838]
- Gm4275 (located in nucleus) [PMID 20356838]